UBTF
Organism: Homo sapiens
Identifier: P17480
Protein name: Nucleolar transcription factor 1

Regulation collected from pathway and interaction resources:
- CDK2 (Cyclin-dependent kinase 2) activates UBTF [HPRD, HPRD-phos, NetworKIN, PhosphoPoint, PhosphoSite, REACH, SIGNOR, iPTMnet, phosphoELM; PMID 10202152, 11698641, 17287340, 18452278, 18669648, 19007248, 19413330, 19651622, 19691289, 20068231, 17570479, 24798431]
- MAPK1 (Mitogen-activated protein kinase 1) inhibits UBTF [BEL-Large-Corpus, HPRD, HPRD-phos, NetworKIN, PhosphoNetworks, PhosphoPoint, PhosphoSite, SIGNOR, iPTMnet, phosphoELM; PMID 11741541, 18669648, 19007248, 20068231, 17570479]
- MAPK3 (Mitogen-activated protein kinase 3) inhibits (majority of sources) or activates UBTF [BEL-Large-Corpus, HPRD, HPRD-phos, PhosphoNetworks, PhosphoPoint, PhosphoSite, SIGNOR, Wang, iPTMnet, phosphoELM; PMID 11741541, 18669648, 19007248, 20068231]
- RB1 (Retinoblastoma-associated protein) inhibits UBTF [ELM, HINT, HPRD, SIGNOR, Wang; PMID 9234680, 11042686, 7877691]
- CCNE2+CDK2 complex activates UBTF [SIGNOR; PMID 10202152, 11698641]
- CDK4 (Cyclin-dependent kinase 4) acts on UBTF [HPRD, PhosphoNetworks, PhosphoPoint, PhosphoSite, REACH, Sparser, iPTMnet, phosphoELM; PMID 10202152, 29873780]
- MYC (Myc proto-oncogene protein) activates UBTF [Lit-BM-17, Wang; PMID 20195357, 21150319]
- TAF1 (Transcription initiation factor TFIID subunit 1) acts on UBTF [HPRD, Lit-BM-17, PhosphoPoint, SPIKE; PMID 12498690, 16713569]
- ACTA1+ACTL6A+ALKBH3+BRD2+BRD8+DMAP1+EP400+EPC1+ING3+KAT5+MORF4L1+MRGBP+RUVBL1+RUVBL2+TRRAP+VPS72+YEATS4 complex activates UBTF [SPIKE; PMID 15016909]
- ATR (Serine/threonine-protein kinase ATR) acts on UBTF [SPIKE; PMID 18077418]
- CCNA2+CDK2 complex activates UBTF [SIGNOR; PMID 11698641]
- CCND1 (G1/S-specific cyclin-D1) acts on UBTF [SIGNOR; PMID 10202152]
- CCND1+CDK4 complex activates UBTF [SIGNOR; PMID 10202152]
- CSNK2A1 (Casein kinase II subunit alpha) activates UBTF [HPRD, PhosphoPoint, Wang; PMID 7651819]
- MAP2K1 (Dual specificity mitogen-activated protein kinase kinase 1) acts on UBTF [PhosphoSite; PMID 11741541]
- MAP2K2 (Dual specificity mitogen-activated protein kinase kinase 2) acts on UBTF [PhosphoSite; PMID 11741541]
- PHF6 (PHD finger protein 6) inhibits UBTF [SIGNOR; PMID 23229552]
- PRKCI (Protein kinase C iota type) acts on UBTF [PhosphoSite; PMID 32350115]
- RPS6KB1 (Ribosomal protein S6 kinase beta-1) activates UBTF [SPIKE; PMID 14612424]
- TAF1A+TAF1B+TAF1C+TAF1D+TBP complex activates UBTF [SIGNOR; PMID 15970593]
- Signalling regulators without a cited paper, each inhibits UBTF: H4C6, MBD2 [Wang]
- Signalling regulators without a cited paper, each activates UBTF: MAX [Wang]
- MXD1 (Max dimerization protein 1) represses transcription of UBTF [SIGNOR; PMID 15282543]
- MYC (Myc proto-oncogene protein) induces transcription of UBTF [SIGNOR; PMID 15282543]
- Phosphorylation at Thr117 by MAPK1 [BEL-Large-Corpus, HPRD, KEA, PhosphoNetworks, PhosphoSite, SIGNOR, phosphoELM; PMID 11741541, 17570479]; MAPK3 [BEL-Large-Corpus, HPRD, KEA, PhosphoNetworks, PhosphoSite, SIGNOR, phosphoELM; PMID 11741541]; MAP2K1 [KEA; PMID 11741541]; MAP2K2 [KEA; PMID 11741541]
- Phosphorylation at Thr201 by MAPK3 [HPRD, KEA, PhosphoNetworks, PhosphoSite, SIGNOR, phosphoELM; PMID 11741541, 18669648, 19007248, 20068231]; MAPK1 [BEL-Large-Corpus, HPRD, KEA, PhosphoNetworks, PhosphoSite, SIGNOR, phosphoELM; PMID 11741541, 18669648, 19007248, 20068231]; MAP2K1 [KEA; PMID 11741541]; MAP2K2 [KEA; PMID 11741541]
- Phosphorylation at Ser389 by CDK2 [HPRD, KEA, PhosphoSite, REACH, SIGNOR, phosphoELM; PMID 11698641, 24798431]; CCNE2 [SIGNOR; PMID 11698641]; CCNA2 [SIGNOR; PMID 11698641]
- Phosphorylation at Ser412 by PRKCI [PhosphoSite]
- Phosphorylation at Ser484 by CDK2 [HPRD, KEA, PhosphoSite, SIGNOR, phosphoELM; PMID 10202152, 17287340, 18452278, 18669648, 19007248, 19413330, 19651622, 19691289, 20068231]; CCNE2 [HPRD, KEA, PhosphoSite, SIGNOR, phosphoELM; PMID 10202152, 17287340, 18452278, 18669648, 19007248, 19413330, 19651622, 19691289, 20068231]; CDK4 [HPRD, KEA, PhosphoNetworks, PhosphoSite, REACH, SIGNOR, Sparser, phosphoELM; PMID 10202152, 29873780]; CCND1 [SIGNOR; PMID 10202152]
- Binding partners, no direction known: CHGB [HPRD, SPIKE; PMID 16169070]; IRS1 [BioGRID, HPRD; PMID 12554758, 17332342]; POLR1G [BioGRID, HPRD; PMID 9426281]; RUNX2 [HINT, HPRD; PMID 17251981, 20160071]; SET [IntAct, Lit-BM-17, SPIKE; PMID 17318177]; TAF1C [BioGRID, HINT; PMID 10913176, 11698641]; TAF1D [HPRD, Lit-BM-17; PMID 17318177]; TBP [HPRD, SPIKE; PMID 8552083, 16713569]; ZMYM2 [HPRD, SPIKE; PMID 15975576]

Intercellular roles and location: intracellular
SIGNOR pathways: Acute Myeloid Leukemia